Characterised fungal biosynthetic genes: 3-methylorsellinic acid (FunBGCs)

Organism: Preussia isomera XL1326

Genes, in cluster order
- Preu3 (UNY67715.1): polyketide synthase Preu3